Category: Ach
Organism: Homo sapiens
Source: CellChatDB complex, pathway

Members (6):
1. CHRM1, CHRM2, CHRM3, CHRM4, CHRM5, CHRNA7